Dalfampridine (USAN)
KEGG drug D04127
Also called: Fampridine (JAN/INN); 4-Aminopyridine; Neurelan (TN); Ampyra (TN); Fampyra (TN)

Properties
* Formula: C5H6N2
* Exact mass: 94.0531
* Mol weight: 94.11

Efficacy
* Convulsant inducer, Potassium channel blocker

Diseases
* Multiple sclerosis

Classification
* Anatomical Therapeutic Chemical (ATC) classification > N NERVOUS SYSTEM > N07 OTHER NERVOUS SYSTEM DRUGS > N07X OTHER NERVOUS SYSTEM DRUGS > N07XX Other nervous system drugs > N07XX07 Fampridine
* USP drug classification > Central Nervous System Agents > Multiple Sclerosis Agents > Dalfampridine
* Target-based classification of drugs > Ion channels > Voltage-gated ion channels > Potassium channels > KCNA
* Target-based classification of drugs > Ion channels > Voltage-gated ion channels > Potassium channels > KCNB
* Target-based classification of drugs > Ion channels > Voltage-gated ion channels > Potassium channels > KCNC
* Target-based classification of drugs > Ion channels > Voltage-gated ion channels > Potassium channels > KCND
* New drug approvals in the USA [br08319.html] > New molecular entities and new therapeutic biological products
* New drug approvals in Europe [br08329.html] > European public assessment reports (EPAR) authorised medicine
* New drug approvals in the USA, Europe and Japan [br08328.html] > Approval dates by FDA, EMA and PMDA

Comment
* Multiple sclerosis symptomatic treatment
* Same as: C13728
* ATC code: N07XX07
* Product: D04127<US>

Cross-references
* CAS: 504-24-5
* PubChem: 47206074
* ChEBI: 34385
* PDB-CCD: 4AP[PDBj]
* LigandBox: D04127
* J-GLOBAL: J1.568G
